Pathway figure: Regulation of apoptosis
Paper: Molecular Pathogenesis of Hepatitis-B-virus-associated Hepatocellular Carcinoma. Neung Hwa Park, et al. Gut Liver. 2007 Dec;1(2):101-117. PMC2871634, Fig. 5
Possible Homo sapiens genes, matched automatically to the figure's text: FAS, TRADD, FADD, DAXX, BID, TRAF2, PAK2, PAK1, CAD

Caption: Regulation of apoptosis. Apoptosis can be induced via the death-receptor-dependent pathway (extrinsic pathway) or the mitochondria-dependent pathway (intrinsic pathway). The extrinsic pathway is initiated in the liver by death ligands such as TNF, Fas ligand (FasL, CD95L), and TRAIL (TNF-related apoptosis-inducing ligand), following their binding to their relevant death receptors. In contrast, the intrinsic pathway is triggered by a variety of intracellular stressors such as DNA damage, growth-actor deprivation, and metabolic disturbances from the extracellular matrix and/or surrounding cells.
